MNXR116436: beta-ketoacyl-[acyl-carrier-protein] synthase II

Reaction: a (7Z)-3-oxotetradec-7-enoyl-[acp] (MNXM10095) + CO2 (MNXM13) + a soluble [acyl-carrier protein] (MNXM740695) = O-[S-(5Z-dodecenoylpantetheine)-4'-phosphoryl]-L-serine residue (MNXM11092) + H(+) (MNXM1) + a malonyl-[acp] (MNXM731939)
Mass and charge balanced.
EC numbers: 2.3.1.179 (beta-ketoacyl-[acyl-carrier-protein] synthase II); 2.3.1.41 (beta-ketoacyl-[acyl-carrier-protein] synthase I)

The same reaction in each source database:
- MetaCyc RXN-10654: a (5Z)-dodec-5-enoyl-[acp] + a malonyl-[acp] + H+ => a (7Z)-3-oxotetradec-7-enoyl-[acp] + a soluble [acyl-carrier protein] + CO2
